BioModels MODEL2211030002: Masison2022 - Liver Iron Metabolism with updated ferritin

Organism: Homo sapiens
Annotated as: GO:0036333

This is a new version of a liver iron model (original from Mitchell 2013 BIOMD0000000498) with updated kinetics of ferritin iron storage. It uses MODEL2211030001 as a substitute for the original ferritin reactions.

Compartments: LiverCell (size 1) GO:0036333; intercell (size 1) 

Species
- Hamp [LiverCell]: symbol species_7; initial 1.1375e-08; UniProt P81172 HAMP
- HO-1 [LiverCell]: symbol species_1; initial 5.53114e-11; UniProt P09601 HMOX1
- Heme [LiverCell]: symbol species_5; initial 4.81986e-09; KEGG C00032
- LIP [LiverCell]: symbol species_2; initial 4.91005e-06; CHEBI:29033
- Fpn [LiverCell]: symbol species_4; initial 4.04747e-06; UniProt Q9NP59 SLC40A1
- IRP [LiverCell]: symbol species_6; initial 4.23803e-07; UniProt P21399 ACO1
- Tf-Fe_intercell [intercell]: symbol species_43; initial 5e-06; fixed; KEGG P02787; KEGG C00023
- TfR [intercell]: symbol species_3; initial 2.11933e-07; UniProt P02786 TFRC
- Tf-Fe-TfR1 [intercell]: symbol species_12; initial 1.46587e-06; UniProt P02787 TF; UniProt Q9UP52 TFR2; KEGG C00023
- HFE [intercell]: symbol species_8; initial 1.89277e-08; UniProt Q30201 HFE
- HFE-TfR [intercell]: symbol species_9; initial 5.52568e-08; UniProt Q30201 HFE; UniProt P02786 TFRC
- Tf-Fe-TfR2 [intercell]: symbol species_15; initial 5.71692e-06; UniProt P02787 TF; KEGG C00023; UniProt Q9UP52 TFR2
- 2(Tf-Fe)-TfR1 [intercell]: symbol species_16; initial 1.06327e-06; UniProt P02787 TF; KEGG C00023; UniProt P02786 TFRC
- 2HFE-TfR [intercell]: symbol species_17; initial 1.44069e-08; UniProt Q30201 HFE; UniProt P02786 TFRC
- 2HFE-TfR2 [intercell]: symbol species_18; initial 1.32796e-07; UniProt Q30201 HFE; UniProt Q9UP52 TFR2
- 2(Tf-Fe)-TfR2 [intercell]: symbol species_19; initial 2.32065e-06; UniProt P02787 TF; UniProt Q9UP52 TFR2; KEGG C00023
- TfR2 [intercell]: symbol species_10; initial 1.77046e-06; UniProt Q9UP52 TFR2
- Heme_intercell [intercell]: symbol species_11; initial 1e-07; fixed; KEGG C00032
- core [LiverCell]: initial 2.02471e-05; CHEBI:192761
- FT-cage [LiverCell]: symbol FT_cage; initial 1.34981e-08; CHEBI:82594; GO:0008043
- DFP [LiverCell]: initial 2.61193e-08

Reactions
1. Fpn Export: 2 LIP [LiverCell] => Tf-Fe_intercell [intercell]
   modifiers: Fpn [LiverCell] (raises the rate), LIP [LiverCell]
   rate = Biochemical_Hill_Function_General_1(K, a, n, species_2, species_4)
   with K = 3e-06, a = 2, n = 1
2. TfR1 expression: (nothing) => TfR [intercell]
   modifier: IRP [LiverCell] (raises the rate)
   rate = compartment_3 * Hill_Function____1(K, a, n, species_6)
   with K = 1e-06, a = 6e-12, n = 1
3. TfR1 degradation: TfR [intercell] => (nothing)
   modifier: TfR [intercell]
   rate = compartment_3 * k1 * species_3
   with k1 = 8.37e-06
4. Ferroportin Expression: (nothing) => Fpn [LiverCell]
   modifier: IRP [LiverCell] (lowers the rate)
   rate = compartment_1 * Hill_Function____1_0(K, a, n, species_6)
   with K = 5e-06, a = 1e-09, n = 1
5. IRP expresion: (nothing) => IRP [LiverCell]
   modifier: LIP [LiverCell] (lowers the rate)
   rate = compartment_1 * Hill_Function____2(K, a, n, species_2)
   with K = 1e-06, a = 4e-11, n = 1
   PMID 7585245
6. IRP degradation: IRP [LiverCell] => (nothing)
   modifier: IRP [LiverCell]
   rate = compartment_1 * k1 * species_6
   with k1 = 1.597e-05
   PMID 7585245
7. Fpn degradation: Fpn [LiverCell] => (nothing)
   modifiers: Hamp [LiverCell] (raises the rate), Fpn [LiverCell]
   rate = compartment_1 * Biochemical_Hill_Function_____workaround__1(K, a, n, species_4, species_7)
   with K = 5e-09, a = 0.0002315, n = 5
8. HFE degradation: HFE [intercell] => (nothing)
   modifier: HFE [intercell]
   rate = compartment_3 * k1 * species_8
   with k1 = 6.418e-05
9. HFE expression: (nothing) => HFE [intercell]
   rate = compartment_3 * function_5(v)
   with v = 2.3469e-11
10. TfR2 expression: (nothing) => TfR2 [intercell]
   rate = compartment_3 * function_5(v)
   with v = 3e-11
11. TfR2 degradation: TfR2 [intercell] => (nothing)
   modifiers: Tf-Fe_intercell [intercell] (lowers the rate), TfR2 [intercell]
   rate = compartment_3 * Biochemical_Hill_Function_____workaround__1_0(K, a, n, species_10, species_43)
   with K = 2.5e-06, a = 3.2e-05, n = 1
12. Hepcidin expression: (nothing) => Hamp [LiverCell]
   modifiers: 2HFE-TfR2 [intercell] (raises the rate), 2(Tf-Fe)-TfR2 [intercell] (raises the rate)
   rate = compartment_1 * Hepc_Expression_7__1__1(K, K1, a, a1, basal, n, species_18, species_19)
   with K = 1.35e-07, K1 = 6e-07, a = 5e-12, a1 = 5e-12, basal = 0, n = 5
13. Hepcidin degradation: Hamp [LiverCell] => (nothing)
   modifier: Hamp [LiverCell]
   rate = compartment_1 * k1 * species_7
   with k1 = 0.00056
14. HFE TfR1 binding: HFE [intercell] + TfR [intercell] => HFE-TfR [intercell]
   modifiers: HFE [intercell], TfR [intercell]
   rate = compartment_3 * k1 * species_8 * species_3
   with k1 = 1.102e+06
15. HFE TfR1 release: HFE-TfR [intercell] => HFE [intercell] + TfR [intercell]
   modifier: HFE-TfR [intercell]
   rate = compartment_3 * k1 * species_9
   with k1 = 0.08
16. TfR1 binding: Tf-Fe_intercell [intercell] + TfR [intercell] => Tf-Fe-TfR1 [intercell]
   modifiers: Tf-Fe_intercell [intercell], TfR [intercell]
   rate = compartment_3 * k1 * species_43 * species_3
   with k1 = 837400
17. TfR1 release: Tf-Fe-TfR1 [intercell] => Tf-Fe_intercell [intercell] + TfR [intercell]
   modifier: Tf-Fe-TfR1 [intercell]
   rate = compartment_3 * k1 * species_12
   with k1 = 0.0009142
18. HFE TfR2 binding: 2 HFE [intercell] + TfR2 [intercell] => 2HFE-TfR2 [intercell]
   modifiers: HFE [intercell], TfR2 [intercell]
   rate = compartment_3 * k1 * species_8^2 * species_10
   with k1 = 3.9438e+11
19. HFE TfR2 release: 2HFE-TfR2 [intercell] => 2 HFE [intercell] + TfR2 [intercell]
   modifier: 2HFE-TfR2 [intercell]
   rate = compartment_3 * k1 * species_18
   with k1 = 0.0018
20. TfR2 binding: Tf-Fe_intercell [intercell] + TfR2 [intercell] => Tf-Fe-TfR2 [intercell]
   modifiers: Tf-Fe_intercell [intercell], TfR2 [intercell]
   rate = compartment_3 * k1 * species_43 * species_10
   with k1 = 222390
21. TfR2 release: Tf-Fe-TfR2 [intercell] => Tf-Fe_intercell [intercell] + TfR2 [intercell]
   modifier: Tf-Fe-TfR2 [intercell]
   rate = compartment_3 * k1 * species_15
   with k1 = 0.0061
22. TfR1 binding 2: Tf-Fe-TfR1 [intercell] + Tf-Fe_intercell [intercell] => 2(Tf-Fe)-TfR1 [intercell]
   modifiers: Tf-Fe-TfR1 [intercell], Tf-Fe_intercell [intercell]
   rate = compartment_3 * k1 * species_12 * species_43
   with k1 = 121400
23. TfR1 release 2: 2(Tf-Fe)-TfR1 [intercell] => Tf-Fe-TfR1 [intercell] + Tf-Fe_intercell [intercell]
   modifier: 2(Tf-Fe)-TfR1 [intercell]
   rate = compartment_3 * k1 * species_16
   with k1 = 0.003535
24. HFE TfR1 binding 2: HFE-TfR [intercell] + HFE [intercell] => 2HFE-TfR [intercell]
   modifiers: HFE-TfR [intercell], HFE [intercell]
   rate = compartment_3 * k1 * species_9 * species_8
   with k1 = 1.102e+06
25. HFE TfR1 release 2: 2HFE-TfR [intercell] => HFE-TfR [intercell] + HFE [intercell]
   modifier: 2HFE-TfR [intercell]
   rate = compartment_3 * k1 * species_17
   with k1 = 0.08
26. TfR2 binding 2: Tf-Fe-TfR2 [intercell] + Tf-Fe_intercell [intercell] => 2(Tf-Fe)-TfR2 [intercell]
   modifiers: Tf-Fe-TfR2 [intercell], Tf-Fe_intercell [intercell]
   rate = compartment_3 * k1 * species_15 * species_43
   with k1 = 69600
27. TfR2 release 2: 2(Tf-Fe)-TfR2 [intercell] => Tf-Fe-TfR2 [intercell] + Tf-Fe_intercell [intercell]
   modifier: 2(Tf-Fe)-TfR2 [intercell]
   rate = compartment_3 * k1 * species_19
   with k1 = 0.024
28. TfR1 iron internalisation: 2(Tf-Fe)-TfR1 [intercell] => 4 LIP [LiverCell] + TfR [intercell]
   modifier: 2(Tf-Fe)-TfR1 [intercell]
   rate = k1 * species_16
   with k1 = 0.8333
29. TfR2 iron internalisation: 2(Tf-Fe)-TfR2 [intercell] => 4 LIP [LiverCell] + TfR2 [intercell]
   modifier: 2(Tf-Fe)-TfR2 [intercell]
   rate = k1 * species_19
   with k1 = 0.8333
30. outFlow: LIP [LiverCell] => (nothing)
   modifier: LIP [LiverCell]
   rate = compartment_1 * k1 * species_2
   with k1 = 0.0004
31. FT expression: (nothing) => FT-cage [LiverCell]
   modifier: IRP [LiverCell] (lowers the rate)
   rate = compartment_1 * Hill_Function____1_0(K, a, n, species_6)
   with K = 1e-06, a = 2.312e-13, n = 1
32. HFETfR degradation: 2HFE-TfR [intercell] => (nothing)
   modifier: 2HFE-TfR [intercell]
   rate = compartment_3 * k1 * species_17
   with k1 = 8.37e-07
33. HFETfR2 degradation: 2HFE-TfR2 [intercell] => (nothing)
   modifier: 2HFE-TfR2 [intercell]
   rate = compartment_3 * k1 * species_18
   with k1 = 8.37e-05
34. Heme uptake: Heme_intercell [intercell] => Heme [LiverCell]
   modifier: Heme_intercell [intercell]
   rate = Henri_Michaelis_Menten__irreversible__1(Km, V, species_11)
   with Km = 0.000125, V = 1.034e-05
35. Heme export: Heme [LiverCell] => Heme_intercell [intercell]
   modifier: Heme [LiverCell]
   rate = Henri_Michaelis_Menten__irreversible__2(Km, V, species_5)
   with Km = 1.78e-05, V = 2.18e-05
36. HO1 exp: (nothing) => HO-1 [LiverCell]
   modifier: Heme [LiverCell] (raises the rate)
   rate = compartment_1 * Hill_expression_1(K, a, species_5)
   with K = 1e-09, a = 2.1432e-15
37. HO1 Deg: HO-1 [LiverCell] => (nothing)
   modifier: HO-1 [LiverCell]
   rate = compartment_1 * k1 * species_1
   with k1 = 3.209e-05
38. Heme oxygenation: Heme [LiverCell] => LIP [LiverCell]
   modifiers: HO-1 [LiverCell] (raises the rate), Heme [LiverCell]
   rate = compartment_1 * Henri_Michaelis_Menten_kcat__irreversible___1__1(C, K, species_1, species_5)
   with C = 17777.7, K = 2e-06
39. FT Fe reduction: DFP [LiverCell] => 2 LIP [LiverCell]
   rate = compartment_1 * k1 * DFP
   with k1 = 0.2605
40. FT Fe oxidation: 2 LIP [LiverCell] => DFP [LiverCell]
   modifier: FT-cage [LiverCell] (raises the rate)
   rate = compartment_1 * Hill_modified_for_Fe_oxidation__1(kcat, H, FT_cage, species_2, n, Km, rO)
   with kcat = 591, n = 1.3, Km = 0.00035
41. FT core formation: DFP [LiverCell] => 2 core [LiverCell]
   modifier: core [LiverCell]
   rate = compartment_1 * Rate_Law_for_core_formation_no_L(k1, DFP, core, k2, k3, n, m, atoms_per_cage_transient)
   with k1 = 0.101564, k2 = 5e-06, k3 = 0.0046458, n = 4, m = 8
42. FT nucleation: 2 DFP [LiverCell] => 4 core [LiverCell]
   modifiers: FT-cage [LiverCell] (raises the rate), core [LiverCell]
   rate = compartment_1 * Rate_Law_for_nucleation_w__inhibition(k1, DFP, FT_cage, L, rN, ki, n, core)
   with k1 = 5e+07, ki = 0.000461598, n = 4
43. FT degradation: FT-cage [LiverCell] => (nothing)
   rate = compartment_1 * kdecay_FT * FT_cage
44. FT degradation core release: core [LiverCell] => LIP [LiverCell]
   modifiers: FT-cage [LiverCell], core [LiverCell]
   rate = compartment_1 * Rate_Law_for_reaction(kdecay_FT, core, FT_cage)

Rules and equations
- atoms_per_cage_transient = core * quantity_to_number_factor * compartment_1 / (FT_cage * quantity_to_number_factor * compartment_1)
- L = 24 - H
- FT_fe_tot = core + DFP

Functions
- function_5(v) = v
- Hill_modified_for_Fe_oxidation__1(kcat, H, FT, S, n, Km, rO) = kcat * (H + rO) / (24 + rO) * FT * S^n / (Km^n + S^n)
- Rate_Law_for_nucleation_w__inhibition(k1, S, M, L, rN, ki, n, I) = k1 * S^2 * M * (L + rN) / (24 + rN) * ki^n / (ki^n + I^n)
- Rate_Law_for_core_formation_no_L(k1, S, M, k2, k3, n, m, x) = k1 * S * M / (k2 + S) * k3^n / (k3^n + M^n) * (4300^m - x^m) / 4300^m
- Biochemical_Hill_Function_General_1(K, a, n, species_2, species_4) = a * species_4^n / (K^n + species_4^n) * species_2
- Hill_Function____1(K, a, n, species_6) = a * species_6^n / (K^n + species_6^n)
- Hill_Function____1_0(K, a, n, species_6) = a * (1 - species_6^n / (K^n + species_6^n))
- Hill_Function____2(K, a, n, species_2) = a * (1 - species_2^n / (K^n + species_2^n))
- Biochemical_Hill_Function_____workaround__1(K, a, n, species_4, species_7) = a * species_7^n / (K^n + species_7^n) * species_4
- Biochemical_Hill_Function_____workaround__1_0(K, a, n, species_10, species_43) = a * (1 - species_43^n / (K^n + species_43^n)) * species_10
- Hepc_Expression_7__1__1(K, K1, a, a1, basal, n, species_18, species_19) = basal + a * species_18^n / (K^n + species_18^n) + a1 * species_19 / (K1 + species_19)
- Henri_Michaelis_Menten__irreversible__1(Km, V, species_11) = V * species_11 / (Km + species_11)
- Henri_Michaelis_Menten__irreversible__2(Km, V, species_5) = V * species_5 / (Km + species_5)
- Hill_expression_1(K, a, species_5) = a * species_5 / (K + species_5)
- Henri_Michaelis_Menten_kcat__irreversible___1__1(C, K, species_1, species_5) = species_1 * C * species_5 / (K + species_5)
- Rate_Law_for_reaction(K, S, M) = K * S / M * M

Parameters
atoms_per_cage_initial (atoms-per-cage_initial) = 1500; H = 4; rO = 2; rN = 50; kdecay_FT = 1.203e-05; re = 0; quantity_to_number_factor (quantity to number factor) = 6.02214e+23

Initial assignments
- core = FT_cage * atoms_per_cage_initial